One subsystem of iRC1080, a genome-scale metabolic model of Chlamydomonas reinhardtii: 4 reactions and 10 genes.

1. Ferrocytochrome c recycle, chloroplast
   Ferricytochrome c C42H52FeN8O6S2 <-> Ferrocytochrome c C42H53FeN8O6S2  (chloroplast)
   Genes: CRv4_Au5_s16_g6473_t1 or CRv4_Au5_s16_g6082_t1

2. Ferrocytochrome b5 recycle, cytosol
   Ferricytochrome b5 <-> Ferrocytochrome b5  (cytosol)
   Genes: CRv4_Au5_s16_g6247_t1 or CRv4_Au5_s16_g6246_t1 or CRv4_Au5_s13_g4561_t1 or CRv4_Au5_s13_g4791_t1 or CRv4_Au5_s16_g6245_t1

3. Electron transfer flavoprotein
   Electron transfer flavoprotein oxidized + FADH2 -> Electron transfer flavoprotein reduced + FAD  (mitochondria)
   Genes: CRv4_Au5_s16_g6812_t1 and CRv4_Au5_s27_g10043_t1

4. Electron transfer flavoprotein-ubiquinone oxidoreductase
   Electron transfer flavoprotein reduced + Ubiquinone-8 -> Electron transfer flavoprotein oxidized + Ubiquinol-8  (mitochondria)
   Genes: CRv4_Au5_s2_g8686_t1

Genes: CRv4_Au5_s16_g6473_t1, CRv4_Au5_s16_g6082_t1, CRv4_Au5_s16_g6247_t1, CRv4_Au5_s16_g6246_t1, CRv4_Au5_s13_g4561_t1, CRv4_Au5_s13_g4791_t1, CRv4_Au5_s16_g6245_t1, CRv4_Au5_s16_g6812_t1, CRv4_Au5_s27_g10043_t1, CRv4_Au5_s2_g8686_t1

Subsystem: Cofactor recycling